Increased adipocyte numbers leads to Increased fat mass
Key event relationship 2898, AOP-Wiki
Upstream event: Increased adipocyte numbers
Downstream event: Increased fat mass

Part of:
- ERa inactivation alters AT expansion and functions and leads to insulin resistance and metabolically unhealthy obesity (AOP 493)